Organism: Arabidopsis thaliana
Cofactors: [4Fe-4S] cluster
EC: 2.8.1.8

Function:
Catalyzes the radical-mediated insertion of two sulfur atoms into the C-6 and C-8 positions of the octanoyl moiety bound to the lipoyl domains of lipoate-dependent enzymes, thereby converting the octanoylated domains into lipoylated derivatives.

Reactions catalysed:
Octanoyl-[acyl-carrier protein] + 2 a sulfur donor + 2 S-Adenosylmethionine => Lipoyl-ACP + 2 L-Methionine + 2 5'-Deoxyadenosine
Protein N6-(octanoyl)lysine + 2 a sulfur donor + 2 S-Adenosylmethionine => Protein N6-(lipoyl)lysine + 2 5'-Deoxyadenosine + 2 L-Methionine

Enzyme or complex: Lipoyl synthase (Lipoyl synthase, mitochondrial, LIP1, UniProt Q9ZWT1)